MNXR167158: reaction in the MetaNetX namespace

Reaction: N(6)-dimethylallyladenosine(37) in tRNA + (sulfur carrier)-SH + AH2 + S-adenosyl-L-methionine = 2-thio-N(6)-dimethylallyladenosine(37) in tRNA + (sulfur carrier)-H + 5'-deoxyadenosine + A + L-methionine
Not balanced or not checked.

The same reaction in each source database:
- Rhea 36339: N(6)-dimethylallyladenosine(37) in tRNA + (sulfur carrier)-SH + AH2 + S-adenosyl-L-methionine = 2-thio-N(6)-dimethylallyladenosine(37) in tRNA + (sulfur carrier)-H + 5'-deoxyadenosine + L-methionine + A + H(+)
